INSL5 analogue 13
Type: peptide

Targets:
RXFP4 [RXFP4] (agonist; pIC50 7.7; human; PMID 31780677)
RXFP4 [RXFP4] (agonist; pKi 7.5; human; PMID 31780677)